PITPNM1 (phosphatidylinositol transfer protein, membrane-associated 1)
Signalling relations curated in SPIKE. Organism: Homo sapiens.

- Upstream: ATM regulates (effect not stated) PITPNM1 by phosphorylation. Shelly
- Interacts with: CDK1 (IP) [PMID 16189514]; PLK1 (IP) [PMID 16189514]; RHOA (IP) [PMID 16189514]